Pantothenate and CoA biosynthesis (pathway)

ModelSEED model template for Gram-negative bacteria, version 7. Each reaction is followed by the functional roles that bring it into a model.

CO2 + ALCTT <=> 2 Pyruvate + H+ (rxn00003; conditional)
NADPH + H+ + ALCTT <=> NADP + 2,3-Dihydroxy-isovalerate (rxn02186; conditional)
  requires: Ketol-acid reductoisomerase (EC 1.1.1.86) OR Ketol-acid reductoisomerase (NADP(+)) (EC 1.1.1.86)
2,3-Dihydroxy-isovalerate => H2O + 3-Methyl-2-oxobutanoate (rxn00898; conditional)
  requires: Dihydroxy-acid dehydratase (EC 4.2.1.9)
H2O + 3-Methyl-2-oxobutanoate + 5-10-Methylenetetrahydrofolate <=> Tetrahydrofolate + 2-Dehydropantoate (rxn00912; conditional)
  requires: 3-methyl-2-oxobutanoate hydroxymethyltransferase (EC 2.1.2.11)
NADP + Pantoate <=> NADPH + H+ + 2-Dehydropantoate (rxn01790; conditional)
  requires: Ketol-acid reductoisomerase (EC 1.1.1.86) OR 2-dehydropantoate 2-reductase (EC 1.1.1.169) OR (2-dehydropantoate 2-reductase AND similar to Ketopantoate reductase)
H+ + N-Pantothenoylcysteine => CO2 + Pantetheine (rxn02129; conditional)
ATP + Pantetheine => ADP + H+ + Phosphopantetheine (rxn02128; conditional)
  requires: Pantothenate kinase type III, CoaX-like (EC 2.7.1.33) OR Pantothenate kinase type II, eukaryotic (EC 2.7.1.33) OR Pantothenate kinase (EC 2.7.1.33)
ATP + Phosphopantetheine => PPi + Dephospho-CoA (rxn02175; conditional)
  requires: Phosphopantetheine adenylyltransferase, type II eukaryotic (EC 2.7.7.3) OR Phosphopantetheine adenylyltransferase (EC 2.7.7.3)
ATP + Dephospho-CoA => ADP + CoA + H+ (rxn00100; conditional)
  requires: Dephospho-CoA kinase (EC 2.7.1.24) OR Dephospho-CoA kinase archaeal, predicted (EC 2.7.1.24)
ATP + N-Pantothenoylcysteine => ADP + H+ + (R)-4'-Phosphopantothenoyl-L-cysteine (rxn03047; conditional)
  requires: Pantothenate kinase type III, CoaX-like (EC 2.7.1.33) OR Pantothenate kinase (EC 2.7.1.33)
H+ + (R)-4'-Phosphopantothenoyl-L-cysteine => CO2 + Phosphopantetheine (rxn02341; conditional)
  requires: Phosphopantothenoylcysteine decarboxylase (EC 4.1.1.36)
H2O + ACP => 2 H+ + Phosphopantetheine + apo-ACP (rxn06022; conditional)
  requires: Acyl carrier protein phosphodiesterase (EC 3.1.4.14)
CoA + apo-ACP <=> Adenosine 3-5-bisphosphate + ACP (rxn06023; conditional)
  requires: Holo-[acyl-carrier protein] synthase (EC 2.7.8.7) OR Holo-[acyl-carrier protein] synthase, alternative (EC 2.7.8.7)
NAD + (R)-3,3-Dimethylmalate => NADH + CO2 + 3-Methyl-2-oxobutanoate (rxn00900; conditional)
  requires: dimethylmalate dehydrogenase (EC 1.1.1.84)
NAD + Pantoate <=> NADH + H+ + (R)-4-Dehydropantoate (rxn01789; conditional)
  requires: pantoate 4-dehydrogenase (EC 1.1.1.106)
H2O + NAD + (R)-4-Dehydropantoate <=> NADH + 2 H+ + (R)-3,3-Dimethylmalate (rxn02289; conditional)
  requires: (R)-dehydropantoate dehydrogenase (EC 1.2.1.33)
H2O + PAN <=> beta-Alanine + Pantoate (rxn01792; conditional)
ATP + Pantoate <=> ADP + H+ + (R)-4-Phosphopantoate (rxn16217; conditional)
  requires: Pantoate kinase, archaeal (EC 2.7.1.169)
ATP + beta-Alanine + (R)-4-Phosphopantoate => PPi + AMP + 2 H+ + 4-phosphopantothenate (rxn16218; conditional)
  requires: Phosphopantothenate synthetase, archaeal (EC 6.3.2.36)
CTP + L-Cysteine + 4-phosphopantothenate => PPi + CMP + 2 H+ + (R)-4'-Phosphopantothenoyl-L-cysteine (rxn09177; conditional)
  requires: Phosphopantothenoylcysteine synthetase (EC 6.3.2.5)
H2O + Pantetheine <=> PAN + Cysteamine (rxn02130; conditional)
ATP + PAN => ADP + H+ + 4-phosphopantothenate (rxn12510; conditional)
  requires: Pantothenate kinase type III, CoaX-like (EC 2.7.1.33) OR Pantothenate kinase type II, eukaryotic (EC 2.7.1.33) OR Pantothenate kinase (EC 2.7.1.33)
ATP + L-Cysteine + 4-phosphopantothenate => PPi + AMP + 2 H+ + (R)-4'-Phosphopantothenoyl-L-cysteine (rxn12512; conditional)
  requires: Phosphopantothenoylcysteine synthetase (EC 6.3.2.5)
H2O + Dephospho-CoA <=> AMP + 2 H+ + Phosphopantetheine (rxn02176; conditional)